Reaction: 1-Alkyl-2-acetyl-sn-glycero-3-phosphocholine + 1-Radyl-2-acyl-sn-glycero-3-phospholipid <-> 1-Organyl-2-lyso-sn-glycero-3-phosphocholine + 1-Radyl-2-acetyl-sn-glycero-3-phospholipid (SABIO-RK)